OR6C70 (olfactory receptor, family 6, subfamily C, member 70)
Signalling relations curated in SPIKE. Organism: Homo sapiens.

Member of: Olfactory receptors-F6 (family)